Type: synthetic organic

Targets:
1. fms related receptor tyrosine kinase 3 [FLT3] (inhibitor, inhibition; pKd 8.1; human; PMID 22037378)
2. large tumor suppressor kinase 1 [LATS1] (inhibitor, inhibition; pKd 7.5; human; PMID 19654408)
3. large tumor suppressor kinase 2 [LATS2] (inhibitor, inhibition; pKd 9.0; human; PMID 19654408)

Ligand: lestaurtinib